Compound: CI Acid Orange 3
KEGG compound C19370
Also called: C.I. Acid Orange 3; 2-Anilino-5-(2,4-dinitroanilino)-benzenesulfonic acid

## Properties
Formula: C18H13N4O7S. Na
Exact mass: 452.0403
Mol weight: 452.38

## Cross-references
CAS: 6373-74-6
PubChem: 124490042
ChEBI: 82425
